Caption: Kes1-mediated trafficking arrest leads to manipulation of TGN/endosomal sphingolipid homoeostasis which in turn controls cell proliferation, TOR signalling and NH4+ availability. In addition, the sphingolipid signal inhibits transcription initiation/elongation of genes loaded with Gcn4 and RNA polymerase II via action of the CDK8 module of the large SRB Mediator complex. PI-4-P, PtdIns4P.
Paper: The oxysterol-binding protein superfamily: new concepts and old proteins. Michelle L. Villasmil, et al. Biochem Soc Trans. ;40(2):469-473. PMC3996832, F2
Pathway figure: The oxysterol-binding protein superfamily: new concepts and old proteins
